Type: complex
Organism: Homo sapiens

Curated causal relations that act on it:
- E2F5 (Transcription factor E2F5) up-regulates the activity of [this complex] by binding.
  Evidence (PMID 10783242; Homo sapiens, U2-OS cell): Here we show that E2F-5 is phosphorylated by the cyclin E-Cdk2 complex, which functions in the late G1 phase, but not by the early-G1-phase-acting cyclin D-CDK complex. A phosphorylation site in the trans-activation domain of E2F-5 stimulates transcription and cell-cycle progression by the recruitment of the p300/CBP family of co-activators, whose binding to E2F-5 is stabilized upon phosphorylation by cyclin E-Cdk2. These results indicate that phosphorylation of E2F-5 at the CDK site at position 251 by cyclin E–Cdk2 augments transcription by enhancing the interaction of E2F-5 with p300/CBP co-activator proteins.
- MLL2 complex (complex: KMT2D, MLL/SET subcomplex) up-regulates the activity of [this complex] by binding.
  Evidence (PMID 28669924; Homo sapiens): KMT2D associates with WRAD (WDR5, RbBP5, ASH2L, and DPY30), NCOA6, PTIP, PA1, and H3K27 demethylase UTX in one protein complex. It acts as a scaffold protein within the complex and is responsible for maintaining the stability of UTX. KMT2D is a major mammalian H3K4 mono-methyltransferase and co-localizes with lineage determining transcription factors on transcriptional enhancers. It is required for the binding of histone H3K27 acetyltransferases CBP and p300 on enhancers, enhancer activation and cell-type specific gene expression during differentiation.
- RELA (Transcription factor p65) up-regulates [this complex] by binding.
  Evidence (PMID 10207072; Homo sapiens): Both p53 and rela(p65) interact with the transcriptional coactivator proteins p300 and creb-binding protein (cbp), and we demonstrate that these results are consistent with competition for a limiting pool of p300/cbp complexes in vivo.
- TP53 (Cellular tumor antigen p53) up-regulates [this complex] by binding.
  Evidence (PMID 10207072; Homo sapiens): Both p53 and rela(p65) interact with the transcriptional coactivator proteins p300 and creb-binding protein (cbp), and we demonstrate that these results are consistent with competition for a limiting pool of p300/cbp complexes in vivo.
- SNIP1 (Smad nuclear-interacting protein 1) down-regulates [this complex] by binding.
  Evidence (PMID 10887155; Homo sapiens): In this study, we characterize a novel nuclear protein, termed snip1 its principal mechanism of action appears to be through transcription by binding to [this complex] and interfering with the ability of these coactivators to interact with smad4
- CREBBP (Histone lysine acetyltransferase CREBBP) is a component of [this complex].
  Evidence (PMID 11559745; Homo sapiens): P300/cbp proteins: hats for transcriptional bridges and scaffolds
- EP300 (Histone acetyltransferase p300) is a component of [this complex].
  Evidence (PMID 11559745; Homo sapiens): P300/cbp proteins: hats for transcriptional bridges and scaffolds

Regulated entity: CBP/p300
Identifier: SIGNOR-C6
Members: EP300, CREBBP